Curated chemical-gene interactions, Comparative Toxicogenomics Database
Organism: Rattus norvegicus

The compound results in decreased expression of protein:
- Acta2, Vim (PMID 20519374)
- Tgfb1, Timp1 (PMID 11867951)

The compound results in increased expression of mRNA:
- Alpl, Bglap, Pth1r (PMID 16820376)

The compound affects the expression of protein:
- Slc22a6, Slc22a8 (PMID 24958931)

The compound results in decreased expression of mRNA:
- Spp1, Tgfb1 (PMID 11867951)

Effects on cell and tissue processes:
- the compound results in increased creatinine metabolic process, in Serum (PMID 20519374)
- the compound results in decreased DNA modification, in Urine (PMID 20519374)
- [the compound results in decreased DNA modification] which results in decreased abundance of 8-Hydroxy-2'-Deoxyguanosine, in Urine (PMID 20519374)
- the compound results in decreased positive regulation of macrophage chemotaxis, in Kidney (PMID 20519374)
- the compound results in decreased positive regulation of myofibroblast differentiation, in Kidney (PMID 20519374)
- the compound results in decreased protein oxidation, in Kidney (PMID 20519374)

Compound: AST 120 (MeSH C040896)
